EC 3.1.3.89: 5'-deoxynucleotidase

Reaction catalysed:
- a 2'-deoxyribonucleoside 5'-phosphate + H2O = a 2'-deoxyribonucleoside + phosphate
Comments:
- The enzyme, characterized from the bacterium Escherichia coli, shows strict specificity toward deoxyribonucleoside 5'-monophosphates and does not dephosphorylate 5'-ribonucleotides or ribonucleoside 3'-monophosphates.
Class: Hydrolases (EC 3.-.-.-) > Acting on ester bonds (EC 3.1.-.-) > Phosphoric monoester hydrolases (EC 3.1.3.-)
Rhea reactions: a 2'-deoxyribonucleoside 5'-phosphate + H2O = a 2'-deoxyribonucleoside + phosphate (RHEA:36167)
Cofactors recorded on its proteins: a divalent metal cation (68), Mg(2+) (11), Co(2+) (10), Mn(2+) (10), Zn(2+) (4), Cu(2+) (1)

Swiss-Prot proteins (85 in 79 organisms):
- Bos taurus (Bovine): NT5E (Q05927), HDDC2 (Q0P565)
- Citrobacter koseri (strain ATCC BAA-895 / CDC 4225-83 / SGSC4696): CKO_00504 (A8ADU7)
- Cronobacter sakazakii (strain ATCC BAA-894) (Enterobacter sakazakii): ESA_00928 (A7MH33)
- Danio rerio (Zebrafish) (Brachydanio rerio): hddc2 (Q1LUI2)
- Dictyostelium discoideum (Social amoeba): hddc2 (Q54FK1)
- Enterobacter sp. (strain 638): Ent638_2835 (A4WCS0)
- Erwinia tasmaniensis (strain DSM 17950 / CFBP 7177 / CIP 109463 / NCPPB 4357 / Et1/99): ETA_12010 (B2VIV0)
- Escherichia coli (strain 55989 / EAEC): yfbR (B7LBE5)
- Escherichia coli (strain ATCC 8739 / DSM 1576 / NBRC 3972 / NCIMB 8545 / WDCM 00012 / Crooks): yfbR (B1IXQ1)
- Escherichia coli (strain K12 / DH10B): yfbR (B1X903)
- Escherichia coli (strain K12 / MC4100 / BW2952): yfbR (C4ZVI4)
- Escherichia coli (strain K12): yfbR (P76491)
- Escherichia coli (strain SE11): yfbR (B6I7L3)
- Escherichia coli (strain SMS-3-5 / SECEC): yfbR (B1LLP5)
- Escherichia coli (strain UTI89 / UPEC): yfbR (Q1R9C4)
- Escherichia coli O127:H6 (strain E2348/69 / EPEC): yfbR (B7UFU9)
- Escherichia coli O139:H28 (strain E24377A / ETEC): yfbR (A7ZPA5)
- Escherichia coli O157:H7: yfbR (Q8XCV3)
- Escherichia coli O157:H7 (strain EC4115 / EHEC): yfbR (B5YXT1)
- Escherichia coli O17:K52:H18 (strain UMN026 / ExPEC): yfbR (B7N5Q3)
- Escherichia coli O1:K1 / APEC: yfbR (A1ADE0)
- Escherichia coli O45:K1 (strain S88 / ExPEC): yfbR (B7MG55)
- Escherichia coli O6:H1 (strain CFT073 / ATCC 700928 / UPEC): yfbR (Q8FFJ5)
- Escherichia coli O6:K15:H31 (strain 536 / UPEC): yfbR (Q0TFF5)
- Escherichia coli O7:K1 (strain IAI39 / ExPEC): yfbR (B7NNX0)
- Escherichia coli O8 (strain IAI1): yfbR (B7M5X0)
- Escherichia coli O81 (strain ED1a): yfbR (B7MXX0)
- Escherichia coli O9:H4 (strain HS): yfbR (A8A2G0)
- Escherichia phage T5 (Enterobacteria phage T5): dmp (Q38167)
- Homo sapiens (Human): NT5C1A (Q9BXI3), NT5E (P21589), HDDC2 (Q7Z4H3)
- Klebsiella pneumoniae subsp. pneumoniae (strain ATCC 700721 / MGH 78578): KPN78578_26370 (A6TBX7)
- Klebsiella variicola (strain 342) (Klebsiella pneumoniae): KPK_1466 (B5XNU9)
- Mus musculus (Mouse): Nt5c1a (A3KFX0), Nt5e (Q61503), Hddc2 (Q3SXD3)
- Pasteurella multocida (strain Pm70): PM0747 (Q9CMR5)
- Pectobacterium atrosepticum (strain SCRI 1043 / ATCC BAA-672) (Erwinia carotovora subsp. atroseptica): ECA3034 (Q6D2R1)
- Pectobacterium carotovorum subsp. carotovorum (strain PC1): PC1_2775 (C6DA49)
- Photobacterium profundum (strain SS9): PBPRA2627 (Q6LNX0)
- Photorhabdus laumondii subsp. laumondii (strain DSM 15139 / CIP 105565 / TT01) (Photorhabdus luminescens subsp. laumondii): plu3092 (Q7N2I4)
- Photorhabdus temperata: yfbR (Q8GLH5)
- Rattus norvegicus (Rat): Nt5e (P21588)
- Saccharomyces cerevisiae (strain ATCC 204508 / S288c) (Baker's yeast): YBR242W (P38331), YGK1 (P53144)
- Salmonella agona (strain SL483): yfbR (B5EZL4)
- Salmonella arizonae (strain ATCC BAA-731 / CDC346-86 / RSK2980): yfbR (A9MJ94)
- Salmonella choleraesuis (strain SC-B67): yfbR (Q57M23)
- Salmonella dublin (strain CT_02021853): yfbR (B5FPH3)
- Salmonella enteritidis PT4 (strain P125109): yfbR (B5R313)
- Salmonella gallinarum (strain 287/91 / NCTC 13346): yfbR (B5RCF7)
- Salmonella heidelberg (strain SL476): yfbR (B4TBJ9)
- Salmonella newport (strain SL254): yfbR (B4SZ04)
- Salmonella paratyphi A (strain AKU_12601): yfbR (B5BCL4)
- Salmonella paratyphi A (strain ATCC 9150 / SARB42): yfbR (Q3V7K9)
- Salmonella paratyphi B (strain ATCC BAA-1250 / SPB7): yfbR (A9N4B8)
- Salmonella paratyphi C (strain RKS4594): yfbR (C0Q034)
- Salmonella schwarzengrund (strain CVM19633): yfbR (B4TQ66)
- Salmonella typhi: yfbR (Q8Z524)
- Salmonella typhimurium (strain LT2 / SGSC1412 / ATCC 700720): yfbR (Q8ZNE0)
- Schizosaccharomyces pombe (strain 972 / ATCC 24843) (Fission yeast): hdd1 (P87242)
- Shewanella oneidensis (strain ATCC 700550 / JCM 31522 / CIP 106686 / LMG 19005 / NCIMB 14063 / MR-1): SO_2484 (Q8EEA3)
- Shigella boydii serotype 18 (strain CDC 3083-94 / BS512): yfbR (B2TW72)
- Shigella dysenteriae serotype 1 (strain Sd197): yfbR (Q32DP8)
- Shigella flexneri: yfbR (Q83QS4)
- Shigella flexneri serotype 5b (strain 8401): yfbR (Q0T2J6)
- Shigella sonnei (strain Ss046): yfbR (Q3YZR9)
- Vibrio atlanticus (strain LGP32) (Vibrio splendidus (strain Mel32)): VS_2195 (B7VHZ1)
- Vibrio cholerae serotype O1 (strain ATCC 39315 / El Tor Inaba N16961): VC_1978 (Q9KQM0)
- Vibrio parahaemolyticus serotype O3:K6 (strain RIMD 2210633): VP0926 (Q87R72)
- Vibrio vulnificus (strain CMCP6): VV1_0013 (Q8DG35)
- Vibrio vulnificus (strain YJ016): VV1113 (Q7MMF9)
- Xenopus laevis (African clawed frog): hddc2 (Q66L17)
- Yersinia enterocolitica serotype O:8 / biotype 1B (strain NCTC 13174 / 8081): YE1340 (A1JLF1)
- Yersinia pestis: YPO2559 (Q8ZDK3)
- Yersinia pestis (strain Pestoides F): YPDSF_1968 (A4TM39)
- Yersinia pestis bv. Antiqua (strain Angola): YpAngola_A1820 (A9R6M4)
- Yersinia pestis bv. Antiqua (strain Antiqua): YPA_2050 (Q1C6A6)
- Yersinia pestis bv. Antiqua (strain Nepal516): YPN_2153 (Q1CHP8)
- Yersinia pseudotuberculosis serotype I (strain IP32953): YPTB2590 (Q668Z7)
- Yersinia pseudotuberculosis serotype IB (strain PB1/+): YPTS_2685 (B2K824)
- Yersinia pseudotuberculosis serotype O:1b (strain IP 31758): YpsIP31758_1449 (A7FGQ0)
- Yersinia pseudotuberculosis serotype O:3 (strain YPIII): YPK_1557 (B1JGL0)
